Maltose degradation: steps and enzymes across species

Class: Glycan degradation. Curated in 3 organisms.

Members:
- Maltose phosphorylase (EC 2.4.1.8), 2 proteins: D-maltose + phosphate = beta-D-glucose 1-phosphate + D-glucose
- Maltose-6'-phosphate glucosidase (EC 3.2.1.122), 1 protein: alpha-maltose 6'-phosphate + H2O = D-glucose 6-phosphate + D-glucose
